Drug: Halopredone (INN)
KEGG drug D08036

[Properties]
- Formula: C21H25BrF2O5
- Exact mass: 474.0853
- Mol weight: 475.32

[Efficacy]
- Anti-inflammatory (topical), Glucocorticoid receptor partial agonist

[Targets]
- NR3C1 (GR)

[Pathways of the targets]
- Neuroactive ligand-receptor interaction (hsa04080)

[Classification]
- Target-based classification of drugs > Nuclear receptors > Estrogen like receptors > 3-Ketosteroid receptor > NR3C1 (GR)

[Comment]
- Adrenal cortex hormone (synthetic)
- Chemical structure group: DG01376

[Cross-references]
- CAS: 57781-15-4
- PubChem: 96024729
- LigandBox: D08036
- NIKKAJI: J11.090F
